LEF1: pathway-derived functional interactions
Reactome functional interaction network. Organism: Homo sapiens.

- LEF1 acts on [activation, same complex, shared input] HES7, VENTX.
- LEF1 acts on [catalysis, expression control, shared input] TCF7L1.
- LEF1 acts on [catalysis, expression control] CCND1, MMP7, MYC.
- LEF1 acts on [catalysis, same reaction, shared input] TCF7L2.
- LEF1 acts on [catalysis, same reaction] TBXT.
- LEF1 acts on [catalysis] AXIN1, EN1, EN2, H3-4, H4C1, MYCL, MYCN, PPARD.
- LEF1 acts on [expression control] ADA, CCL7, CCR5, CD1D, CLDN2, EDA, ELANE, NCAM1, NOL3, NRCAM, NT5E, RAG2, SGPP1, UGT8.
- LEF1 acts on and is inhibited (-) by [activation, inhibition] ALX3, FOXD3, POU5F1, SOX2.
- LEF1 is acted on by [activation] WNT3A.
- LEF1 is acted on by [expression control, same complex, shared input] PAX5.
- LEF1 is acted on by [expression control, same reaction] FOXA1.
- LEF1 is acted on by [expression control] CTBP2, CTCF, HNF4A, RAD21, SMAD3, SMAD7, SP1.
- LEF1 is functionally linked, without direction, to [catalysis, inhibition] NLK.
- LEF1 is functionally linked, without direction, to [expression control, inhibition, same complex, same reaction, shared input] CTNNB1.
- LEF1 is functionally linked, without direction, to [same complex, same reaction, shared input] CREB1, CTBP1, HDAC1, HINT1, MITF, MYB, NOTCH1, RBPJ, SIN3A, SOX10, TBX6.
- LEF1 is functionally linked, without direction, to [same complex, shared input] APC, ARID1A, ASH2L, BCL9, BCL9L, BTRC, CDC73, CDX1, CREBBP, EP300, EP400, GATA4, HELLS, HLTF, KAT5, KMT2D, LEO1, MEN1, MSGN1, NANOG, PITX2, PYGO1, PYGO2, RBBP5, RUVBL1, SMAD1, SMAD4, SMARCA1, SMARCA2, SMARCA4, SMARCA5, SMARCAL1, SMARCB1, SMARCC1, SMARCC2, SMARCD1, SMARCD2, SMARCD3, SMARCE1, SOX13, SOX17, SOX4, SRCAP, TBPL2, TERT, TLE1, TLE2, TLE3, TLE4, TRRAP.
- LEF1 is functionally linked, without direction, to [same complex] TLE5.
- LEF1 is functionally linked, without direction, to [same reaction] BMP4, CEBPA, EDN1, EDN3, EDNRB, FLI1, FOXA2, GATA2, RUNX1, RUNX3, SPI1, TAL1, TBX1, TEAD2, YAP1.
- LEF1 is functionally linked, without direction, to [shared input] TCF7.
- LEF1 is inhibited by (-) [inhibition] PAX3.